Organism: Homo sapiens
Source: OmniPath curated transcription factor targets (part 1 of 2)

Targets, with the resources that list them (1289):
- CXorf58: ENCODE-proximal
- YARS2: ENCODE-proximal
- EPHB3 (EPH receptor B3): ENCODE-proximal
- KLHL30: ENCODE-distal
- APBB1IP: ENCODE-distal
- DNMT3A: ENCODE-proximal
- VEZT: ENCODE-proximal
- CIITA: ENCODE-distal
- A2ML1 (alpha-2-macroglobulin like 1): ENCODE-distal
- SFI1 (SFI1 centrin binding protein): ENCODE-distal
- SGTA: ENCODE-distal
- CEACAM1: ENCODE-proximal
- PAK6 (p21 (RAC1) activated kinase 6): ENCODE-proximal
- PDRG1: ENCODE-proximal
- CLDN9: ENCODE-distal
- NRP2: ENCODE-proximal
- ZIM2: ENCODE-distal
- CELF2: ENCODE-distal
- HLA-DQB1: ENCODE-distal
- SPI1 (Spi-1 proto-oncogene): ENCODE-distal
- PRR15L: ENCODE-distal
- PDS5A: ENCODE-proximal
- ACSM3: ENCODE-distal
- LINC01554 (long independently transcribed non-coding RNA 1554): ENCODE-proximal
- ZGPAT: ENCODE-proximal
- PSMD3: ENCODE-proximal
- BAX: ENCODE-distal
- KLHDC10: ENCODE-proximal
- IRX4: ENCODE-distal
- MAGEA2B: ENCODE-distal
- KRT75: ENCODE-distal
- UPK2: ENCODE-proximal
- APH1A: ENCODE-distal
- ST3GAL1: ENCODE-distal
- THBS1: ENCODE-distal, ENCODE-proximal
- DMRT2: ENCODE-distal
- TLK1: ENCODE-distal
- C12orf57: ENCODE-proximal
- GOLT1A: ENCODE-proximal
- PCYT1B (phosphate cytidylyltransferase 1B, choline): ENCODE-distal
- BASP1 (brain abundant membrane attached signal protein 1): ENCODE-proximal
- HSD3B7: ENCODE-proximal
- NPNT: ENCODE-distal
- MAPKAPK3: ENCODE-proximal
- RUNX3: ENCODE-distal
- IGFL1: ENCODE-distal
- PSME1: ENCODE-distal
- MTF2: ENCODE-distal
- AUTS2: ENCODE-distal
- COL1A2: ENCODE-proximal
- RAB36: ENCODE-proximal
- HOXA5: ENCODE-proximal
- MAGEC2: ENCODE-distal
- CSAG1: ENCODE-distal
- NDUFAF6: ENCODE-proximal
- CCND1: ENCODE-distal
- MTERF1: ENCODE-proximal
- ZBTB45: ENCODE-proximal
- CHRNB1: ENCODE-distal
- MRPL38: ENCODE-proximal
- FUT5: ENCODE-distal
- SNRPE: ENCODE-proximal
- SEMA7A: ENCODE-distal
- DIPK1A: ENCODE-proximal
- ARL4A (ARF like GTPase 4A): ENCODE-distal, ENCODE-proximal
- RNASEH2A: ENCODE-distal
- ANKRD30BL: ENCODE-proximal
- BCR: ENCODE-proximal
- CCDC6: ENCODE-proximal
- RPS4X: ENCODE-distal
- TBX6: ENCODE-proximal
- GPR132: ENCODE-distal
- CLEC17A: ENCODE-distal
- ETFB: ENCODE-distal
- TAFA3: ENCODE-proximal
- RAB13 (RAB13, member RAS oncogene family): ENCODE-proximal
- GAS2: ENCODE-distal
- DEF6: ENCODE-proximal
- CASP10: ENCODE-proximal
- PGLYRP4: ENCODE-proximal
- PRKCB: ENCODE-distal
- MAGEA9B: ENCODE-distal
- CBLN2: ENCODE-proximal
- KRTDAP: ENCODE-distal
- LOXL1: ENCODE-distal
- ASCL1: ENCODE-distal
- NIBAN2: ENCODE-proximal
- SGPP2: ENCODE-distal
- KIRREL1: ENCODE-proximal
- FOXC2: ENCODE-proximal
- BDNF: ENCODE-proximal
- PCNA: ENCODE-proximal
- FGF18: ENCODE-proximal
- ELAPOR2: ENCODE-proximal
- CFAP68: ENCODE-proximal
- FXYD1: ENCODE-distal
- TMEM154: ENCODE-distal
- ZNF843: ENCODE-proximal
- RAB27A: ENCODE-proximal
- EDN1: ENCODE-distal, ENCODE-proximal
- COL27A1: ENCODE-distal
- ISCU: ENCODE-proximal
- SLC16A14: ENCODE-distal
- DACT3: ENCODE-proximal
- PTPRU: ENCODE-proximal
- MYL11: ENCODE-distal
- ZMYND8: ENCODE-distal
- JADE1: ENCODE-proximal
- VPS37D: ENCODE-proximal
- SNRNP200: ENCODE-distal
- RALGAPA1: ENCODE-proximal
- CD82: ENCODE-distal
- GPRC5A: ENCODE-proximal
- COG1 (component of oligomeric golgi complex 1): ENCODE-proximal
- SCAF11 (SR-related CTD associated factor 11): ENCODE-proximal
- NBPF10: ENCODE-proximal
- SLC30A5: ENCODE-proximal
- C2CD4B: ENCODE-distal
- MYC: ENCODE-proximal
- CDKN1C (cyclin dependent kinase inhibitor 1C): ENCODE-proximal
- MGAT5B: ENCODE-proximal
- TMC7 (transmembrane channel like 7): ENCODE-proximal
- GPR37L1: ENCODE-proximal
- IGSF1: ENCODE-distal
- NDST3: ENCODE-proximal
- MB: ENCODE-proximal
- INPP4B: ENCODE-distal
- DIP2B: ENCODE-proximal
- GNAT1: ENCODE-proximal
- GRIN2A (glutamate ionotropic receptor NMDA type subunit 2A): ENCODE-proximal
- RIF1: ENCODE-distal
- ACBD4: ENCODE-proximal
- PRODH2: ENCODE-distal
- FIBP: ENCODE-proximal
- TMEM92: ENCODE-proximal
- FBXW7: ENCODE-distal
- INHBA: ENCODE-proximal
- TLR10: ENCODE-distal, ENCODE-proximal
- SHOC1: ENCODE-proximal
- HEPH: ENCODE-distal
- AKAP14: ENCODE-distal
- LRRK2: ENCODE-distal
- ATAD2: ENCODE-distal
- LIX1: ENCODE-proximal
- FABP3: ENCODE-distal
- ADTRP: ENCODE-distal
- EID2B: ENCODE-proximal
- RND3: ENCODE-distal, ENCODE-proximal
- CD19: ENCODE-distal
- PALLD: ENCODE-distal
- GJD3: ENCODE-proximal
- SKAP1: ENCODE-distal
- IL1B: ENCODE-distal
- EGR2: ENCODE-distal
- LINC02875: ENCODE-proximal
- CDH15: ENCODE-distal
- TP53AIP1 (tumor protein p53 regulated apoptosis inducing protein 1): ENCODE-distal
- TRAF3: ENCODE-distal
- TNS4: ENCODE-distal
- HLA-DQA2: ENCODE-distal
- ELF3 (E74 like ETS transcription factor 3): ENCODE-proximal
- GSE1: ENCODE-proximal
- FCRL5 (Fc receptor like 5): ENCODE-distal
- MLPH: ENCODE-distal
- SCARA5: ENCODE-proximal
- PCDHGB7: ENCODE-proximal
- MAPK14 (mitogen-activated protein kinase 14): ENCODE-proximal
- ATP13A4: ENCODE-distal
- LINC00518: ENCODE-proximal
- RGPD8: ENCODE-proximal
- MRO: ENCODE-proximal
- SEMA3C: ENCODE-proximal
- CRKL: ENCODE-proximal
- CEBPB: ENCODE-proximal
- NUDT1: ENCODE-distal
- SLC2A5: ENCODE-distal
- PLK3: ENCODE-proximal
- CCDC144BP: ENCODE-proximal
- PYGL: ENCODE-distal
- COL23A1: ENCODE-proximal
- ABL1: ENCODE-proximal
- PLCB1: ENCODE-proximal
- S100A2: ENCODE-proximal
- GATAD1: ENCODE-proximal
- RHOC: ENCODE-proximal
- ASPSCR1: ENCODE-distal
- BCAS4: ENCODE-distal, ENCODE-proximal
- AHCYL2: ENCODE-proximal
- RASGRP3: ENCODE-distal
- HINT3: ENCODE-proximal
- SEC16A: ENCODE-distal
- HEPACAM: ENCODE-distal
- CASP8: ENCODE-proximal
- IL12RB1: ENCODE-distal
- RGS13: ENCODE-distal
- TMEM233: ENCODE-distal
- PTPRB (protein tyrosine phosphatase receptor type B): ENCODE-distal
- CYREN: ENCODE-proximal
- KRT222: ENCODE-distal
- TMEM119: ENCODE-distal
- SDF2L1: ENCODE-proximal
- STEAP1: ENCODE-proximal
- TAL1: ENCODE-distal
- STK17A: ENCODE-proximal
- CASP14: ENCODE-distal
- IGF2: ENCODE-proximal
- IFI27: ENCODE-distal
- CTDSP1: ENCODE-proximal
- KATNAL1: ENCODE-distal
- ADRA2A: ENCODE-proximal
- VEGFA: ENCODE-proximal
- CPED1: ENCODE-proximal
- RTBDN: ENCODE-distal
- TCEA2 (transcription elongation factor A2): ENCODE-proximal
- PFDN4: ENCODE-proximal
- CALML5: ENCODE-distal
- TNFRSF17 (TNF receptor superfamily member 17): ENCODE-distal
- CLDN16: ENCODE-proximal
- SIK3: ENCODE-proximal
- SLC12A9: ENCODE-proximal
- ID1: ENCODE-proximal
- CCNK: ENCODE-distal
- TESC: ENCODE-distal
- B9D1: ENCODE-proximal
- KRT17: ENCODE-distal
- AIF1L (allograft inflammatory factor 1 like): ENCODE-proximal
- ZMIZ1 (zinc finger MIZ-type containing 1): ENCODE-proximal
- KLF1: ENCODE-distal
- TNFRSF9: ENCODE-distal
- RMI2: ENCODE-distal
- ADAMTS1: ENCODE-proximal
- SELL: ENCODE-proximal
- TTF2: ENCODE-proximal
- TIPE2: ENCODE-proximal
- SNX20: ENCODE-distal
- FOXA3: ENCODE-proximal
- ST6GALNAC1: ENCODE-distal
- LAMP1: ENCODE-distal
- ISG20L2: ENCODE-proximal
- FOXA1 (forkhead box A1): ENCODE-proximal
- PLPP3: ENCODE-proximal
- RARA (retinoic acid receptor alpha): ENCODE-proximal
- FGF1: ENCODE-proximal
- SHISA2: ENCODE-distal
- TNFRSF8: ENCODE-proximal
- GPR55: ENCODE-distal
- HS1BP3: ENCODE-proximal
- HOXB5 (homeobox B5): ENCODE-proximal
- POLR2J3: ENCODE-distal
- CALML3: ENCODE-distal
- CYTIP: ENCODE-distal
- MRPL39: ENCODE-proximal
- TMEM270: ENCODE-proximal
- RNASE4: ENCODE-proximal
- PRICKLE4: ENCODE-proximal
- SDC1: ENCODE-proximal
- LY6G5C: ENCODE-proximal
- CD79A (CD79a molecule): ENCODE-distal
- RNF43: ENCODE-proximal
- CDS2 (CDP-diacylglycerol synthase 2): ENCODE-proximal
- CISH: ENCODE-proximal
- RPRM: ENCODE-proximal
- DAD1: ENCODE-distal
- QRFP: ENCODE-proximal
- SPDL1: ENCODE-distal
- WDR11: ENCODE-distal
- ARFGAP2: ENCODE-proximal
- KAT5 (lysine acetyltransferase 5): ENCODE-proximal
- C5orf46: ENCODE-distal
- KCNH1: ENCODE-proximal
- VWA7: ENCODE-proximal
- DHX8: ENCODE-proximal
- AFTPH: ENCODE-distal
- SULT2A1 (sulfotransferase family 2A member 1): ENCODE-distal
- CAMK2N1: ENCODE-proximal
- COL8A2: ENCODE-proximal
- FZD2: ENCODE-distal
- RSAD1: ENCODE-proximal
- SHOX: ENCODE-distal
- ITGB1BP1: ENCODE-distal
- CASKIN2: ENCODE-proximal
- CFAP45 (cilia and flagella associated protein 45): ENCODE-proximal
- TESPA1: ENCODE-distal
- IL1A: ENCODE-distal
- APP: ENCODE-distal
- SPIB: ENCODE-distal
- C20orf203: ENCODE-proximal
- SEC14L5: ENCODE-proximal
- CARS1 (cysteinyl-tRNA synthetase 1): ENCODE-distal
- MDP1: ENCODE-proximal
- RTN2: ENCODE-distal
- CACNG4: ENCODE-distal
- CCR1: ENCODE-proximal
- FIBCD1: ENCODE-proximal
- NUBP1: ENCODE-proximal
- RBM24: ENCODE-distal
- NR6A1: ENCODE-proximal
- ATL1 (atlastin GTPase 1): ENCODE-proximal
- SAP130: ENCODE-distal
- FAM25C: ENCODE-distal
- BSCL2: ENCODE-distal
- CRYM: ENCODE-proximal
- LY86: ENCODE-distal
- USP9X: ENCODE-distal
- TTPAL: ENCODE-proximal
- IRF9: ENCODE-proximal
- CDKL4: ENCODE-proximal
- NPY4R (neuropeptide Y receptor Y4): ENCODE-proximal
- DHX16: ENCODE-proximal
- SLC27A2 (solute carrier family 27 member 2): ENCODE-distal
- CILK1: ENCODE-proximal
- ABTB2: ENCODE-proximal
- NRSN2: ENCODE-proximal
- PLEKHA6: ENCODE-distal, ENCODE-proximal
- PROM2: ENCODE-distal
- RAI14: ENCODE-distal
- ADIRF: ENCODE-distal
- TTC31: ENCODE-proximal
- VIM: ENCODE-distal
- NFKBIL1 (NFKB inhibitor like 1): ENCODE-distal, ENCODE-proximal
- PALS2: ENCODE-distal
- LGALS7B (galectin 7B): ENCODE-distal
- ANXA8L1: ENCODE-distal
- PTPRE: ENCODE-distal, ENCODE-proximal
- KCNE1: ENCODE-proximal
- CSTA (cystatin A): ENCODE-distal
- HSD17B14: ENCODE-proximal
- PMP22: ENCODE-proximal
- RCC1: ENCODE-proximal
- TRAPPC3: ENCODE-proximal
- MYH8: ENCODE-distal
- NDC1: ENCODE-distal
- SRP9: ENCODE-proximal
- TLR1: ENCODE-distal
- HAO2: ENCODE-proximal
- NR0B2: ENCODE-distal
- LRRC45: ENCODE-proximal
- CHD1L: ENCODE-proximal
- GPX2: ENCODE-distal
- CPNE4: ENCODE-proximal
- CLNK: ENCODE-distal
- TNXB: ENCODE-distal
- NEK5 (NIMA related kinase 5): ENCODE-proximal
- LYL1: ENCODE-distal
- OPN5: ENCODE-proximal
- COL1A1: ENCODE-proximal
- ADRA1D: ENCODE-proximal
- SNAI1 (snail family transcriptional repressor 1): ENCODE-proximal
- PARM1: ENCODE-proximal
- SRL: ENCODE-distal
- STIM1: ENCODE-proximal
- DSEL: ENCODE-proximal
- AP4B1: ENCODE-proximal
- SLC39A13: ENCODE-proximal
- UBASH3A: ENCODE-distal
- TMEM132D: ENCODE-proximal
- TGM2: ENCODE-proximal
- RGS1: ENCODE-distal
- CREB3L2: ENCODE-proximal
- PPIL2: ENCODE-proximal
- PPARD: ENCODE-proximal
- DLX3: ENCODE-proximal
- TINF2: ENCODE-proximal
- TRAPPC5: ENCODE-proximal
- APBB2: ENCODE-proximal
- FMNL3: ENCODE-proximal
- CHRNG (cholinergic receptor nicotinic gamma subunit): ENCODE-distal
- CCDC83: ENCODE-proximal
- ADAMTS8: ENCODE-proximal
- TDRD1: ENCODE-distal
- SNAP29: ENCODE-proximal
- UBA1: ENCODE-proximal
- FAM50B: ENCODE-proximal
- RNASET2: ENCODE-distal
- NFIL3: ENCODE-proximal
- ESS2 (ess-2 spliceosome associated protein): ENCODE-proximal
- NBN: ENCODE-distal
- PLEK: ENCODE-distal
- LZTS1 (leucine zipper tumor suppressor 1): ENCODE-distal
- P2RY8: ENCODE-distal
- OSBPL10: ENCODE-distal
- CCR7: ENCODE-distal
- TPM1: ENCODE-proximal
- RPL32: ENCODE-distal
- CD37: ENCODE-distal
- H1-6: ENCODE-distal
- CATSPERG (catsper channel auxiliary subunit gamma): ENCODE-proximal
- ZNF219: ENCODE-proximal
- ARPC1A: ENCODE-distal
- HLA-DQA1 (major histocompatibility complex, class II, DQ alpha 1): ENCODE-distal
- RAB37: ENCODE-proximal
- ENO3: ENCODE-distal
- GJB3: ENCODE-distal
- PARD6B: ENCODE-distal
- SLC7A9: ENCODE-proximal
- ASNSD1: ENCODE-proximal
- VPS18: ENCODE-proximal
- TTC22: ENCODE-proximal
- LAMC3: ENCODE-proximal
- FANK1: ENCODE-proximal
- PCDHGA11: ENCODE-proximal
- ZNF805: ENCODE-distal
- ISLR: ENCODE-distal
- CA5A: ENCODE-distal
- CARMIL2: ENCODE-proximal
- HIC1: ENCODE-proximal
- KISS1R: ENCODE-proximal
- JUP: ENCODE-distal
- DHRS2: ENCODE-distal, ENCODE-proximal
- DHRS4-AS1: ENCODE-proximal
- SULT1A4: ENCODE-distal
- GDF7 (growth differentiation factor 7): ENCODE-proximal
- RWDD3: ENCODE-proximal
- FAM220A: ENCODE-proximal
- HTRA1: ENCODE-distal
- EOLA2: ENCODE-distal
- DLX2: ENCODE-proximal
- MIA2: ENCODE-proximal
- RIN1: ENCODE-proximal
- RUBCNL: ENCODE-distal
- POLR3E: ENCODE-proximal
- SMIM14: ENCODE-distal
- H3C3: ENCODE-distal
- EFHD1: ENCODE-proximal
- CDH24: ENCODE-proximal
- VPS36: ENCODE-proximal
- HEMGN: ENCODE-distal
- FLRT3 (fibronectin leucine rich transmembrane protein 3): ENCODE-proximal
- SCRN2: ENCODE-proximal
- NPL: ENCODE-proximal
- SULT1A2 (sulfotransferase family 1A member 2): ENCODE-distal
- ADORA1: ENCODE-distal
- H1-3 (H1.3 linker histone, cluster member): ENCODE-distal
- FMOD: ENCODE-distal
- UROS: ENCODE-distal
- PPP1R3B (protein phosphatase 1 regulatory subunit 3B): ENCODE-proximal
- NXPH3: ENCODE-proximal
- RUNX1: SIGNOR; PMID 24321385
- DHRS4L1: ENCODE-proximal
- GH1: ENCODE-proximal
- FGF21: ENCODE-distal
- CD7: ENCODE-distal
- HLA-DPA1: ENCODE-distal
- LRG1: ENCODE-distal
- DPEP1: ENCODE-distal
- PRIM2: ENCODE-proximal
- STAP1: ENCODE-distal
- CFAP161: ENCODE-distal
- DCTPP1: ENCODE-proximal
- SERPINH1: ENCODE-distal
- RBM25: ENCODE-distal
- RIPOR3: ENCODE-distal
- PPM1F: ENCODE-proximal
- PIP5K1C: ENCODE-proximal
- GNAI1: ENCODE-proximal
- LBP: ENCODE-proximal
- CYP1B1 (cytochrome P450 family 1 subfamily B member 1): ENCODE-distal
- VTA1: ENCODE-proximal
- KCNH2: ENCODE-proximal
- CKM: ENCODE-distal
- CREM: ENCODE-proximal
- NUDT3: ENCODE-distal
- DEGS2: ENCODE-distal
- NR1H3: ENCODE-proximal
- IL20RB: ENCODE-distal
- SOCS2: ENCODE-proximal
- TOMM6: ENCODE-proximal
- PI4KA: ENCODE-proximal
- JSRP1: ENCODE-distal
- IRAG2: ENCODE-distal
- PDS5B: ENCODE-proximal
- TLR7: ENCODE-distal
- ALS2CL (ALS2 C-terminal like): ENCODE-distal
- PPFIA4: ENCODE-distal
- TREX1: ENCODE-proximal
- KRT6C (keratin 6C): ENCODE-distal
- CAMK2D: ENCODE-proximal
- CD8A: ENCODE-proximal
- SOX4: ENCODE-proximal
- FUT6: ENCODE-distal
- ICAM2 (intercellular adhesion molecule 2): ENCODE-distal
- CD63: ENCODE-proximal
- MBNL3: ENCODE-distal
- ERBB3: ENCODE-distal
- GATA3: ENCODE-distal
- ACSS2: ENCODE-proximal
- PTHLH: ENCODE-distal
- SULT1A1 (sulfotransferase family 1A member 1): ENCODE-distal
- CLTC: ENCODE-distal
- NCOA3: ENCODE-distal
- CAPG: ENCODE-distal
- PRPF6: ENCODE-proximal
- LRRC4C: ENCODE-proximal
- SUDS3: ENCODE-proximal
- TBC1D2B: ENCODE-distal
- AGR2: ENCODE-distal
- RRP9: ENCODE-proximal
- ANKRD36B: ENCODE-proximal
- ZNF3: ENCODE-proximal
- C1S: ENCODE-proximal
- CENPX: ENCODE-proximal
- MARK2: ENCODE-proximal
- RHOH: ENCODE-distal
- NOP53: ENCODE-distal
- RAPGEFL1: ENCODE-distal
- PIGC: ENCODE-proximal
- PLK2: ENCODE-proximal
- DMPK: ENCODE-distal
- NSD2: ENCODE-distal
- TMEM253: ENCODE-proximal
- SPATA2L: ENCODE-proximal
- METAP1: ENCODE-proximal
- AADAT: ENCODE-proximal
- BCAS1: ENCODE-distal
- YDJC (YdjC chitooligosaccharide deacetylase homolog): ENCODE-proximal
- CCR5 (C-C motif chemokine receptor 5): ENCODE-proximal
- EZH2: ENCODE-distal
- KIAA0930: ENCODE-distal
- IGFLR1: ENCODE-distal
- CARMIL3: ENCODE-proximal
- ZNF595: ENCODE-proximal
- AURKB: ENCODE-distal
- TWIST2: ENCODE-distal
- GSDMA: ENCODE-distal
- FSIP2: ENCODE-proximal
- APOO: ENCODE-proximal
- CNNM2: ENCODE-proximal
- KLHL22: ENCODE-proximal
- SDCBP2: ENCODE-proximal
- TCF12: ENCODE-distal
- EPB41L4B: ENCODE-proximal
- NBPF1: ENCODE-proximal
- ANXA2R: ENCODE-proximal
- PDGFRA: ENCODE-proximal
- DNAH7: ENCODE-proximal
- SGPL1 (sphingosine-1-phosphate lyase 1): ENCODE-proximal
- HOOK2: ENCODE-proximal
- BAMBI: ENCODE-proximal
- SELPLG: ENCODE-distal
- TMEM191A: ENCODE-proximal
- MRGPRF: ENCODE-distal
- IKZF2: ENCODE-distal
- MORN2: ENCODE-distal
- AHCYL1 (adenosylhomocysteinase like 1): ENCODE-proximal
- DCLRE1B: ENCODE-proximal
- RND2: ENCODE-proximal
- NUP214: ENCODE-distal, ENCODE-proximal
- CALB2: ENCODE-proximal
- RHD: ENCODE-distal
- NOB1: ENCODE-proximal
- PCDHA8: ENCODE-proximal
- LIPC (lipase C, hepatic type): ENCODE-distal
- KHK: ENCODE-proximal
- KRT15: ENCODE-distal
- ITPR1 (inositol 1,4,5-trisphosphate receptor type 1): ENCODE-distal
- ZNF217 (zinc finger protein 217): ENCODE-proximal
- ZNF460: ENCODE-distal
- IGLL5: ENCODE-proximal
- MYL12A: ENCODE-proximal
- MAGEC1: ENCODE-distal
- FAHD2B: ENCODE-distal
- ADD2: ENCODE-distal
- EVL: ENCODE-distal
- NPR1: ENCODE-proximal
- FCER2: ENCODE-distal
- RBM4: ENCODE-distal
- ARTN: ENCODE-proximal
- APOB: ENCODE-proximal, SIGNOR; PMID 25575569
- SCNN1G: ENCODE-proximal
- IRF8: ENCODE-distal
- NUP160: ENCODE-proximal
- ZNF718: ENCODE-proximal
- APOBEC3H: ENCODE-distal
- PDZD9: ENCODE-proximal
- EEIG2: ENCODE-proximal
- LINC00574: ENCODE-proximal
- SOX9: ENCODE-proximal
- CA11: ENCODE-proximal
- SLC4A1: ENCODE-distal
- STAG1: ENCODE-proximal
- SLC7A7: ENCODE-distal, ENCODE-proximal
- MAGEA3: ENCODE-distal
- RHOF: ENCODE-proximal
- FAM25G: ENCODE-distal
- PCDHGB6: ENCODE-proximal
- PDE1C: ENCODE-distal
- CLU: ENCODE-proximal
- ATG16L1: ENCODE-proximal
- ZBTB32 (zinc finger and BTB domain containing 32): ENCODE-distal
- POU2F2: ENCODE-proximal
- MYBPC3: ENCODE-proximal
- SPN: ENCODE-distal
- ENC1: ENCODE-proximal
- DYNC1H1: ENCODE-distal
- CD274: ENCODE-proximal
- APMAP: ENCODE-proximal
- FUT8: ENCODE-distal, ENCODE-proximal
- BECN1: ENCODE-proximal
- EHD2: ENCODE-proximal
- MPHOSPH6: ENCODE-distal
- MEIOB: ENCODE-distal
- POLD4: ENCODE-proximal
- RADIL: ENCODE-proximal
- PMF1 (polyamine modulated factor 1): ENCODE-proximal
- ARL4D: ENCODE-proximal
- GRB14: ENCODE-distal
- COMTD1: ENCODE-proximal
- AFAP1L2: ENCODE-distal
- ERAP2: ENCODE-proximal
- GRAP2: ENCODE-distal
- CDK15: ENCODE-distal
- WDR38: ENCODE-proximal
- RPL18A: ENCODE-proximal
- RAB3IL1: ENCODE-distal
- SMCO1: ENCODE-proximal
- C16orf54: ENCODE-distal
- S100A9: ENCODE-proximal
- OFD1: ENCODE-distal
- SULF2: ENCODE-distal, ENCODE-proximal
- SIK2: ENCODE-proximal
- H2BC21: ENCODE-distal
- RASAL3: ENCODE-distal
- EDEM2: ENCODE-proximal
- ITGA4: ENCODE-proximal
- FAM131C: ENCODE-proximal
- PPP2R5C: ENCODE-distal
- KRT16: ENCODE-distal
- CCDC142: ENCODE-proximal
- SFRP4: ENCODE-distal
- PERP: ENCODE-distal, ENCODE-proximal
- SOST (sclerostin): ENCODE-proximal
- PENK: ENCODE-proximal
- ENPP2: ENCODE-distal
- H2BC5: ENCODE-distal
- DUSP13B: ENCODE-proximal
- TXNRD2: ENCODE-proximal

Transcription factor: RAD21 (RAD21 cohesin complex component)
